# Pegilodecakin (USAN/INN)
KEGG drug D11200

[Properties]
- Formula: C832H1315N229O246S12.(C2H4O)n
- Type: Peptide
- Sequence: MSPGQGTQSE NSCTHFPGNL PNMLRDLRDA FSRVKTFFQM KDQLDNLLLK ESLLEDFKGY LGCQALSEMI QFYLEEVMPQ AENQDPDIKA HVNSLGENLK TLRLRLRRCH RFLPCENKSK AVEQVKNAFN KLQEKGIYKA MSEFDIFINY IEAYMTMKIR N (Disulfide bridge: 13-109, 63-115, 13'-109', 63'-115')

[Efficacy]
- Antineoplastic

[Targets]
- IL10R

[Pathways of the targets]
- Cytokine-cytokine receptor interaction (hsa04060)
- JAK-STAT signaling pathway (hsa04630)

[Classification]
- Target-based classification of drugs > Cytokines and receptors > Cytokine receptors > Interleukin receptors > IL10R

[Cross-references]
- CAS: 1966111-35-2
- PubChem: 384585178
